Pathway figure: HOG pathway and the regulation of osmoadaptive responses in yeast
Paper: The HOG pathway and the regulation of osmoadaptive responses in yeast. Eulàlia de Nadal, et al. FEMS Yeast Res. 2022;22(1):foac013. PMC8953452, F1
Possible Homo sapiens genes, matched automatically to the figure's text: ST11, C2, CIB2, CIB1, CIB3, CIB4, TF, MRC1, C6

Caption: Upon osmostress, activated Hog1 orchestrates several cellular functions to coordinate the adaptive response and maximize cell survival. Once activated, Hog1 controls mRNA biogenesis in both the nucleus and the cytoplasm. In the nucleus, Hog1 associates with stress-responsive loci to modulate transcription initiation and elongation. The cyclin-dependent kinase Cdc28 associates with phase-specific cyclins (shown around the central circle) to regulate passage through the cell cycle. Upon stress, Hog1 modulates progression at all phases of the cell cycle by acting on the indicated core elements of the cell cycle machinery. Hog1 also induces a cytoplasmic response that acts on glycerol and ion transporters, metabolism and translation.
